Equation: (S)-cis-N-methyltetrahydrothalifendine + reduced [NADPH--hemoprotein reductase] + O2 = 7-hydroxy-8-methoxy-11-methyl-17,19-dioxa-11-azatetracyclo[12.7.0.0(4,9).0(16,20)]henicosa-1(21),4(9),5,7,14,16(20)-hexaen-2-one + oxidized [NADPH--hemoprotein reductase] + H2O + 2 H(+)
Left side:
- (S)-cis-N-methyltetrahydrothalifendine: CHEBI:194521; formula C20H22NO4, charge 1; SMILES COc1c(O)ccc2c1C[N@+]1(C)CCc3cc4c(cc3[C@@H]1C2)OCO4
- reduced [NADPH--hemoprotein reductase]: GENERIC:11964; reactive part FMNH2 (CHEBI:57618)
- O2 [dioxygen]: CHEBI:15379; formula O2, charge 0; SMILES O=O
Right side:
- 7-hydroxy-8-methoxy-11-methyl-17,19-dioxa-11-azatetracyclo[12.7.0.0(4,9).0(16,20)]henicosa-1(21),4(9),5,7,14,16(20)-hexaen-2-one [7-hydroxy-8-methoxy-11-methyl-17,19-dioxa-11-azatetracyclo[12.7.0.04,9.016,20]henicosa-1(21),4(9),5,7,14,16(20)-hexaen-2-one]: CHEBI:194522; formula C20H21NO5, charge 0; SMILES COc1c(O)ccc2c1CN(C)CCc1cc3c(cc1C(=O)C2)OCO3
- oxidized [NADPH--hemoprotein reductase]: GENERIC:11965; reactive part FMN (CHEBI:58210)
- H2O [water]: CHEBI:15377; formula H2O, charge 0; SMILES O
- 2 x H(+) [hydron]: CHEBI:15378; formula H, charge 1; SMILES [H+]
Reaction SMILES (left to right): [H][C@@]12CC3=C(C[N@+]1(C)CCC1=C2C=C2OCOC2=C1)C(OC)=C(O)C=C3.CC1=C(C)C=C2C(=C1)NC1=C(NC(=O)NC1=O)N2C[C@H](O)[C@H](O)[C@H](O)COP(=O)([O-])[O-].O=O>>COC1=C(O)C=CC2=C1CN(C)CCC1=C(C=C3OCOC3=C1)C(=O)C2.CC1=C(C)C=C2C(=C1)/N=C1/C(=O)[N-]C(=O)N=C1N2C[C@H](O)[C@H](O)[C@H](O)COP(=O)([O-])[O-].[H]O[H].[H+].[H+]
Status: approved, chemically balanced.

Enzymes curated in Swiss-Prot (1 proteins, 1 organisms):
- Papaver somniferum (Opium poppy): CYP82N4 (L7X3S1; experimental)

Enzyme classification: EC 1.14.14.97, methyltetrahydroprotoberberine 14-monooxygenase
Comment: Published in: Rueffer, M. and Zenk, M.H. Enzymatic formation of protopines by a microsomal cytochrome-P-450 system of Corydalis vaginans. Tetrahedron Lett. 28 (1987) 5307–5310. DOI:10.1016/S0040-4039(00)96715-7
Rhea entry RHEA:76039.
